Kinetic measurements of one enzymatic reaction
Saccharomyces cerevisiae: L-2-aminoadipate reductase (EC 1.2.1.95), LYS2 (P07702). Source: Lysine biosynthesis in Saccharomyces cerevisiae: mechanism of alpha-aminoadipate reductase (Lys2) involves posttranslational phosphopantetheinylation by Lys5 (PMID 10320345).
  - forward direction; recombinant; pH 8.8, 37 °C; concentration(Diphosphate) 0.001 M, Km(Adipate) 0.01 M, concentration(ATP) 0.005 M, kcat/Km(Adipate) 0.45 M^-1 s^-1, kcat 0.0045 s^-1, concentration(unknown compound) 8.6e-06 M

Reaction: ATP + Adipate <-> Diphosphate + Adipate adenylate (SABIO-RK)